Organism: Salmonella paratyphi A (strain AKU_12601)

Sub-pathway: L-asparagine from L-aspartate (ammonia route)
Step 1 of 1: Aspartate--ammonia ligase, gene asnA (SSPA3471), UniProt B5BIP8, EC 6.3.1.1
  L-aspartate + NH4(+) + ATP = L-asparagine + AMP + diphosphate + H(+) [RHEA:11372]
  Location: Cytoplasm
  Evidence for the pathway: by sequence model

Pathway: L-asparagine biosynthesis (amino-acid biosynthesis) in Salmonella paratyphi A (strain AKU_12601).
